Receptor: REEP1
Organism: Homo sapiens
Protein name: Receptor expression-enhancing protein 1

Ligands in cell-cell communication lists:
- RABEP1 (Rab GTPase-binding effector protein 1): listed by Qiao 2014